SRD5A1: pathway-derived functional interactions
Reactome functional interaction network. Organism: Homo sapiens.

SRD5A1 is acted on by [activation] POMC.
SRD5A1 is acted on by [expression control] ELK4, MYC.